Curated chemical-gene interactions, Comparative Toxicogenomics Database
Organism: Mammalia

The compound results in decreased expression of:
- CYP19A1 (PMID 16019206)

The compound results in increased expression of:
- CYP19A1 (PMID 16019206)

Compound: Dexamethasone (MeSH D003907)
